Organism: Legionella pneumophila (strain Corby)

Sub-pathway: L-histidine from 5-phospho-alpha-D-ribose 1-diphosphate
Step 4 of 9: 1-(5-phosphoribosyl)-5-[(5-phosphoribosylamino)methylideneamino] imidazole-4-carboxamide isomerase, gene hisA (LPC_0662), UniProt A5IB92, EC 5.3.1.16
  1-(5-phospho-beta-D-ribosyl)-5-[(5-phospho-beta-D-ribosylamino)methylideneamino]imidazole-4-carboxamide = 5-[(5-phospho-1-deoxy-D-ribulos-1-ylimino)methylamino]-1-(5-phospho-beta-D-ribosyl)imidazole-4-carboxamide [RHEA:15469]
  Location: Cytoplasm
  Evidence for the pathway: by sequence model

Pathway: L-histidine biosynthesis (amino-acid biosynthesis) in Legionella pneumophila (strain Corby).
